# Burkitt Lymphoma
Organism: Homo sapiens
Source: DisGeNet, disease

Members (35):
1. A4GALT, ABL1, AFF1, ARID1A, AUTS2, BAX, BBC3, BCR, CCT6B, CDKN2A, ETV6, FLT3, FOXP1, FTCD, GATA3, GNA13, HLA-C, HLF, ID3, IKZF1, KMT2A, MYC, PAX5, PBX1, PC, PDGFRA, PIK3R1, PIP4K2A, RET, RHOA, RUNX1, SALL3, SMARCA4, TCF3, TP53